MNXR154422: Secretion of 2-Hydroxyadipic Acid

Reaction: 2-hydroxyadipate [side 1] = 2-hydroxyadipate [side 2]
Mass and charge balanced. Transport between compartments.
Compounds:
- 2-hydroxyadipate (MNXM3812; chebi:57987), C6H8O5, charge -2, SMILES O=C([O-])CCCC(O)C(=O)[O-]

The same reaction in each source database:
- BiGG ADPOHt (Secretion of 2-Hydroxyadipic Acid): 2-Hydroxyadipic Acid [extracellular] = 2-Hydroxyadipic Acid [cytosol]
- BiGG EX_adpoh_e (Exchange of 2-Hydroxyadipic Acid): 2-Hydroxyadipic Acid [model boundary] = 2-Hydroxyadipic Acid [extracellular]
- VMH ADPOHt: 2-Hydroxyadipic Acid [cytosol] => 2-Hydroxyadipic Acid [extracellular]
